4'-hydroxywarfarin
organism not stated, Comparative Toxicogenomics Database, MeSH C059853

Interactions in context:
- CYP3A4 protein results in increased chemical synthesis of 4'-hydroxywarfarin (PMID 20429590)
